Possible Homo sapiens genes, matched automatically to the figure's text: MTOR, PTEN, RPS6, VHL

Caption: Main signaling involved in non-canonical pathways regulating HIF-1/2. ①-②: HIF-1α regulation could be initiated by growth factors stimulation via activation of protein tyrosine kinases (PTKs). This stimulation leads to downstream signaling activations via the PI3K–AKT–mTOR pathway (indicated by the blue arrows) and MAPK/ERK pathway (indicated by dark yellow arrows). mTOR and ERK signaling further mediate phosphorylation and activation of three downstream effectors, 4E-BP1, p70S6K and MNK1/2, followed by the activation of eIF-4E and rpS6. Finally, these phosphorylation actions result in enhanced translation of HIF-1α mRNA into protein. In addition, Jab1 may promote the transcriptional activity of HIF-1α, while PTEN, a negative regulator of the PI3K, could downregulate the HIF-1α expression. ③: Mutations of VHL, PTEN and p53 result in increased expression of HIF-1α, as well as activations of oncogenes, such as MTA1 and V-Src. ④: Hsp90 competes with the RACK1 for binding to the HIF-1α PAS domain since RACK1 destabilizes HIF-1α via proteasomal degradation pathway. HIF-1α further accumulates in the cytoplasm with the help of Hsp90 which assists the protein folding, prevents the degradation of HIF-1α by the proteasome and contributes its nuclear translocation. ⑤: HIF-1α is also regulated by HAF by inducing the degradation of HIF-1α, while increasing HIF-2α transactivation. Compared with Hsp90, Hsp70 could mediate HIF-1α degradation in the prolonged hypoxia but not HIF-2α. ⑥: ERK phosphorylates the co-activator CBP/p300 and increases HIF-1α/p300 complex formation. ⑦: In the nucleus, the HIF complex binds to the HREs motif on the DNA of target genes and activates the transcription, causing the upregulation of genes involved in cell proliferation, cell survival, angiogenesis and tumorigenesis. ⑧: IGF-1 activation could induce the transcription of HIF-2α via PI3K-mTORC2 system. ⑨: Stimulations of IGFs, EGFs and FGF-2 on corresponding receptors induce HIF-1α expression and protein synthesis through activation of both PI3K/AKT and MAPK pathways.
Paper: The Transcriptional Factors HIF-1 and HIF-2 and Their Novel Inhibitors in Cancer Therapy. Najah Albadari, et al. Expert Opin Drug Discov. ;14(7):667-682. PMC6559821, F3
Pathway figure: Main signaling involved in non-canonical pathways regulating HIF-1/2
